Compound: meso-Tartaric acid
KEGG compound C00552
Also called: meso-Tartrate

[Properties]
* Formula: C4H6O6
* Exact mass: 150.0164
* Mol weight: 150.09

[Reactions]
* meso-Tartaric acid + NAD+ <=> Dihydroxyfumarate + NADH + H+ (R02544, EC 1.3.1.7)
* meso-Tartaric acid + NAD+ <=> 2-Hydroxy-3-oxosuccinate + NADH + H+ (R02545, EC 1.1.1.93)
* (R,R)-Tartaric acid <=> meso-Tartaric acid (R02546, EC 5.1.2.5)
* trans-2,3-Epoxysuccinate + H2O <=> meso-Tartaric acid (R02547, EC 3.3.2.4)

[Pathways]
* Glyoxylate and dicarboxylate metabolism (map00630)
* Metabolic pathways (map01100)

[Cross-references]
* CAS: 147-73-9
* PubChem: 3833
* ChEBI: 15673
* PDB-CCD: SRT[PDBj]
* J-GLOBAL: J134.706C
